Candidate Homo sapiens genes, from OCR of the figure and alias matching: WNT3A, NQO1, COPD
Candidate Mus musculus genes, from OCR of the figure and alias matching: Lcl, Wnt3a, Nq1

Caption: Schematic overview of Nrf2 signalling crosstalk to both Wnt3a/β‐catenin and AMPK pathway in COPD/emphysema
Paper: Nrf2 attenuates inflammatory response in COPD/emphysema: Crosstalk with Wnt3a/β‐catenin and AMPK pathways. Wenhui Cui, et al. J Cell Mol Med. 2018 Jul;22(7):3514-3525. PMC6010849, F10
Pathway figure: Schematic overview of Nrf2 signalling crosstalk to both Wnt3a/B‐catenin and AMPK pathway in COPD/emphysema
